Organism: Homo sapiens

Receptors in cell-cell communication lists:
1. FZD1+LRP5: listed by OmniPath ligrecextra; inhibition
2. FZD1+LRP6: listed by OmniPath ligrecextra; inhibition
3. FZD10+LRP5: listed by OmniPath ligrecextra; inhibition
4. FZD10+LRP6: listed by OmniPath ligrecextra; inhibition
5. FZD2 (Frizzled-2): listed by NicheNet v2
6. FZD2+LRP5: listed by OmniPath ligrecextra; inhibition
7. FZD2+LRP6: listed by OmniPath ligrecextra; inhibition
8. FZD3+LRP5: listed by OmniPath ligrecextra; inhibition
9. FZD3+LRP6: listed by OmniPath ligrecextra; inhibition
10. FZD4 (Frizzled-4): listed by NicheNet v2
11. FZD4+LRP5: listed by OmniPath ligrecextra; inhibition
12. FZD4+LRP6: listed by OmniPath ligrecextra; inhibition
13. FZD5 (Frizzled-5): listed by NicheNet v2
14. FZD5+LRP5: listed by OmniPath ligrecextra; inhibition
15. FZD5+LRP6: listed by OmniPath ligrecextra; inhibition
16. FZD6 (Frizzled-6): listed by NicheNet v2
17. FZD6+LRP5: listed by OmniPath ligrecextra; inhibition
18. FZD6+LRP6: listed by OmniPath ligrecextra; inhibition
19. FZD7+LRP5: listed by OmniPath ligrecextra; inhibition
20. FZD7+LRP6: listed by OmniPath ligrecextra; inhibition
21. FZD8 (Frizzled-8): listed by NicheNet v2
22. FZD8+LRP5: listed by OmniPath ligrecextra; inhibition
23. FZD8+LRP6: listed by OmniPath ligrecextra; inhibition
24. FZD9+LRP5: listed by OmniPath ligrecextra; inhibition
25. FZD9+LRP6: listed by OmniPath ligrecextra; inhibition
26. LRP6 (Low-density lipoprotein receptor-related protein 6): listed by NicheNet v2

Ligand: ZNRF3
Protein name: E3 ubiquitin-protein ligase ZNRF3